Pathway figure: Signaling pathways in RILF
Paper: Molecular Mechanisms and Treatment of Radiation-Induced Lung Fibrosis. Nian-Hua Ding, et al. Curr Drug Targets. 2013 Oct;14:1247-1356. PMC3788325, F2
Candidate Homo sapiens genes, from OCR of the figure and alias matching: GSK3B, RHOA, FOXM1, CDH1, CTNNB1

Caption: Signaling pathways in RILF. Irradiation induces TGF-β expression. Ligand binding to TGF-β activates type II TGF-β receptor serine/threonine kinases. TGF-β stimulation results in the induction of Smad proteins, which are transcription factors that also induce other transcription factors, including Slug, Snail, Scatter, lymphoid enhancing factor-1, and β-catenin. FoxM1 binds to and increases the promoter activity of the Snail1 gene. NRF2 binding to a Smad Binding Element (SBE) suppresses TGF-β target gene expression. TGF-β1 also activates non-Smad-mediated signaling pathways, which are associated with occludin at tight junctions, to phosphorylate Par6. Phosphorylated Par6 recruits Smurf1, resulting in the ubiquitination and degradation of RhoA, which is responsible for stress fiber formation and the maintenance of apical-basal polarity and junctional stability. Radiation activates the MEK/ERK signaling pathway by increasing ROS generation. Activated ERK1/2 phosphorylates GSK3β, resulting in its inactivation and leading to the disassociation of GSK3β and Snail. Unbound Snail then migrates to the nucleus and represses E-cadherin, leading to a mesenchymal-like phenotypic change.
